# Asiasarum root (JP19)
KEGG drug D06728

## Properties
* Source: Asarum heterotropoides, Asarum sieboldii
* Component: Methyleugenol, Asaryl ketone, Pinene, Eucarvone, Safrol, Cineol, Limonene, 2,4,5-Trimethoxy-1-allylbenzene, n-Pentadecane, Elemicin, 3,4,5-Trimethoxytoluene, 2,4,5-Trimethoxytoluene, (+/-)-Car-3-en-2-on-5-ol, (+/-)-Epoxycaran-2-on-3-ol, Phenylpropanoid glycoside, (+/-)-Asarinol A, (+/-)-Asarinol B, Peritolin, Methyleugenol, Kakuol, Higenamine, N-Isobutyldodecatetraenamide, L-Asarinin, Palmitic acid, L-Sesamin, 2E,4E,8Z,10E-N-Isobutyl-2,4,8,10-dodecatetraenamide, 2E,4E,8Z,10Z-N-Isobutyl-2,4,8,10-dodecatetraenamide

## Efficacy
* Analgesic, Antipyretic, Antitussive, Expectorant

## Classification
* Therapeutic category of drugs in Japan > 5  Crude drugs and Chinese medicine formulations > 51  Crude drugs > 510  Crude drugs > 5100  Crude drugs
* Risk category of Japanese OTC drugs > Second-class OTC drugs > Crude drugs > Asiasarum root
* Risk category of Japanese OTC drugs > Third-class OTC drugs > Crude drugs > Asiasarum root
* Traditional Chinese Medicine in Japan > Crude drugs > Diaphoretic drugs > Diaphoretic drugs pungent in flavor and warm in property
* Crude drugs > Other flowering plants > Aristolochiaceae (birthwort family)
* Drugs listed in the Japanese Pharmacopoeia > Crude drugs

## Comment
* Aristolochiaceae (birthwort family) Asiasarum root
* Others: Aristolochiaceae (birthwort family) Asiasarum herb
* Major component: Eugenol methyl ether
* Therapeutic category: 5100
* Product: D06728<JP>

## Cross-references
* PubChem: 47208379
